# Basal ganglia
Organism: Homo sapiens
Source: UniProt tissue, tissue

Members (13):
ATP10B, CACNA1B, CACNA1D, CHD1, EZR, GRIN2B, SLC1A3, SLC29A1, SNTG1, SNTG2, TAAR6, TREM2, TYROBP